Avicularin
KEGG compound C22608
Also called: Quercetin 3-O-alpha-L-arabinofuranoside

[Properties]
* Formula: C20H18O11
* Exact mass: 434.0849
* Mol weight: 434.35

[Classification]
* Dietary phytochemicals [br08012.html] > Flavonoids

[Cross-references]
* CAS: 572-30-5
* PubChem: 497619967
